Antigens, Polyomavirus Transforming
Mus musculus, Comparative Toxicogenomics Database, MeSH D000952

Antigens, Polyomavirus Transforming results in increased expression of mRNA:
- Abhd10, Actl6a, Adar, Adgrg2, Afdn, Agk, Agrn, Ammecr1, Ankhd1, Ankrd11, Ankrd13c, Ano1, Anp32a, Ap1ar, Apmap, Aqr, Arfgef1, Arhgap11a, Arhgap12, Arhgap5, Arhgef11, Arid1a, Arid2, Arid5a, Arl13b, Arl5b, Arnt, Arrb2, Arrdc1, Aspm, Asxl1, Atf3, Atl2, Atp11b, Atp11c, Atxn7, B4galt1, Baz1b, Bcas2, Bcl2l13, Bcl3, Bfar, Bhlhe40, Brd3, Bst2, C1galt1c1, C2cd2, C2cd2l, Card19, Carhsp1, Casp2, Cbl, Cbx7, Ccdc120, Ccdc14, Ccdc77, Ccdc82, Ccl5, Ccne2, Cdc25b, Cdc25c, Cdc42se1, Cdc45, Cdk16, Cdk2, Cdkn2a, Xtbd1, Cdkn2b, Cdt1, Celf4, Cenpf, Cep104, Cep128, Cep152, Cep192, Cep350, Cep76, Cep85, Cept1, Chaf1b, Chd1l, Chrd, Chtf18, Ckap2l, Cks1b, Clcc1, Clcn7, Clic5, Cntrl, Commd1, Comt, Cops7b, Coro7, Cox7c, Cpox, Crkl, Crtc2, Cxcl10, Cyp39a1, Daxx, Dck, Dclre1b, Ddx20, Dennd5b, Depdc1a, Dgcr2, Dgkd, Dhfr, Dna2, Donson, Dsn1, Dusp5, Dusp6, Dusp8, E2f1, E2f8, Ect2, Efcab11, Eif4g1, Eif5a2, Elf2, Elf4, Elp4, Enc1, Enkd1, Ercc6l, Ero1b, Ess2, Etnk1, Exo1, Exosc10, Ezh2, Fam107b, Fam221a, Fanca, Fanci, Fbxl14, Fbxo45, Fbxw2, Fgf18, Foxm1, Foxp4, G2e3, Gabpb2, Gch1, Gcnt2, Gins2, Gle1, Glis2, Gltp (PMID 26680231)
- Gmeb2, Gon4l, Gpsm2, Gtpbp2, Habp4, Hat1, Haus5, Hcfc1, Hdac6, Hdgf, Helz2, Herc6, Hjurp, Hltf, Hmgb2, Homer1, Hspa14, Ifi27l2a, Ifit1, Igf2bp1, Igsf8, Ing3, Ing5, Ints12, Intu, Iqgap3, Irf9, Isca2, Isg15, Jund, Kat2b, Kctd6, Kdm5c, Kidins220, Kifc1, Knl1, Kntc1, Larp7, Lfng, Lgmn, Lig1, Lin52, Lin7c, Lmnb1, Lmtk2, Lpcat4, Lrrc40, Lrrc57, Ltn1, Luc7l2, Luzp1, Magef1, Man1b1, Map2k7, Map3k3, Mapk14, Mapkapk5, Mbd2, Mcl1, Mcm2, Mcm3, Mcm4, Mcm6, Mcm7, Mef2d, Mir1199, Mis18a, Mis18bp1, Mkln1, Mknk2, Mllt1, Mms22l, Mphosph9, Mpp7, Msh3, Mtbp, Mtmr1, Mybl2, Mynn, Naa38, Nbn, Ncapd3, Ncaph, Ncaph2, Ncoa2, Ncoa3, Neurl1b, Nfkbiz, Nkap, Nktr, Nras, Nrm, Nsfl1c, Nt5c3, Numb, Nup160, Nup188, Nup205, Nusap1, Oas1a, Oasl1, Oasl2, Odf2l, Opa1, Pabpn1, Paip2b, Pak4, Paqr4, Parp12, Pask, Pcna, Pde4dip, Pde7a, Pdpk1, Pebp1, Peds1, Peli1, Pfkp, Pggt1b, Phf2, Phip, Phka2, Piga, Pik3cd, Pip5k1a, Pkmyt1, Pkp4, Pla2g12a, Pld1, Plekha8, Plk4, Pms1, Pms2, Pnn, Poc5, Pogz, Pola1, Pold1, Pole2, Ppip5k1, Ppp1r13l, Ppp1r15b, Prdm2, Prim1, Prim2, Prkci, Prkx, Prpf3, Prune1, Ptar1 (PMID 26680231)
- Ptbp3, Ptpn21, Ptprk, Pygo2, Qki, R3hdm1, Rad17, Rad51ap1, Rad51c, Rad54b, Raver1, Rbbp8, Rbl1, Rbm18, Rbm38, Rbm41, Rbmx2, Rbsn, Rcan3, Rell1, Rem1, Rfc4, Rfxap, Rif1, Rlf, Rmdn3, Rnf115, Rnf168, Rnf227, Rnf8, Rp2, Rp9, Rph3al, Rpia, Rprd1a, Rps6ka3, Rrm1, Rsad2, Rtp4, Rttn, Rubcn, Samhd1, Sap25, Sapcd2, Sclt1, Sema4a, Senp2, Setdb1, Setdb2, Setx, Sfmbt1, Sfswap, Sgms2, Sgo1, Ska1, Slc16a4, Slc25a15, Slc25a25, Slf1, Slfn9, Smad2, Smc1a, Smc4, Smpd4, Snrpd1, Snx16, Sp1, Sp4, Spidr, Srgap2, Ss18, Ssna1, Stag2, Stard7, Stat1, Stk4, Strn, Syce2, Synj1, Syt12, Taf1, Taf3, Taf4, Tbc1d25, Tceal9, Tcerg1, Tcf19, Terf1, Tfeb, Thoc3, Timeless, Tk1, Tnfaip3, Tnfaip8l1, Tnrc18, Tonsl, Tor1a, Tpx2, Trappc8, Trim59, Trip6, Trmt2a, Trmt2b, Trpm7, Tsc1, Tspan15, Ttbk2, Ttll7, Tubb5, Tube1, Txnl1, Tyms, Uap1, Ubap2l, Ube2a, Ube2l3, Ube2t, Uck1, Ucp2, Usf3, Usp1, Usp12, Usp18, Usp49, Usp7, Wdr47, Wdr5, Wdr53, Wdr76, Wdtc1, Wnk1, Wrnip1, Xiap, Xpo4, Xpr1, Yipf6, Yod1, Yy1, Zbtb2, Zc3h15, Zc3hav1, Zdhhc18, Zfand2a, Zbtb35, Zfp292, Zfp367, Zfp472, Zfp511, Zfp518b, Zfp598 (PMID 26680231)
- Zfp653, Zfp664, Zfp944, Zfx, Zgrf1, Zmynd19, Zranb2, Zranb3 (PMID 26680231)

Antigens, Polyomavirus Transforming results in decreased expression of mRNA:
- Abhd14a, Acly, Adprm, Ank3, Arfip2, Arl2, Arpc4, Asb3, Asrgl1, Atraid, B4galt7, Bloc1s3, Btbd19, Cand1, Canx, Coa3, Ccdc91, Cct2, Cdc40, Cdk12, Cenpx, Chrac1, Cirbp, Ckb, Cltc, Cnot2, Cnpy2, Cog1, Col1a2, Commd5, Cpsf6, Csnk1d, Csnk1g2, Cst3, Ctsh, Cttn, Cuedc1, Cuedc2, Cwc25, Cyp20a1, D5Ertd579e, Dlx1, Dnm3os, Dock1, Dock7, Ears2, Ebf1, Eef1d, Eef1g, Eef2, Eif3e, Emb, Ephx1, Epm2aip1, Erlec1, Fam43a, Fasn, Faxc, Fgf7, Fmnl2, Ggcx, Glis3, Glod4, Glrx, Gmcl1, Gns, Gosr2, Gpr137, H13, Hadha, Hdac2, Hic1, Idnk, Ikbip, Insig1, Itm2c, Jmjd1c, Kansl1, Kdm5b, Lamb1, Laptm4b, Cers6, Lbhd1, Lmf1, Lmf2, Loxl1, Lrrc14, Lrrn4cl, Macroh2a3, Map3k12, Mark1, Mbnl2, Mbtd1, Mettl23, Slc33a2, Mir1931, Mn1, Mpdu1, Mpg, Mrpl11, Mrpl58, Mrps34, Myh9, Naca, Ncbp3, Noc3l, Nprl3, Nt5c, Nudt16, Nudt19, Nudt8, Nus1, Ogn, Orai3, P3h3, Pccb, Pcdhb21, Pdpr, Pet100, Pex12, Pgpep1, Phb1, Phykpl, Pold4, Poldip2, Postn, Ppp1cb, Ppp1r12a, Prepl, Pten, Pttg1ip, Rad1, Rbfox2, Rdh5, Rgs3, Rida, Rnf139, Rnf24, Rnf41, Rpl13a, Rpl14, Rpl23, Rpl37, Rpl38, Rps15a-ps5, Rps3, Rps6kb1, Rps9, Rptor, Rrp7a (PMID 26680231)
- Rtcb, Rtn4, S100a4, Sap30bp, Sar1b, Sco2, Scp2, Sdc4, Sdf2, Serpinf1, Sgsh, Sharpin, Sipa1l2, Skp1, Slc25a20, Slc29a3, Slc35e3, Slc38a10, Slc46a1, Tzmp1, Snord47, Spag7, Sppl2b, Sptbn1, Srp68, Srp72, Srpk2, Ssr1, Stox2, Strada, Strap, Stxbp4, Suclg2, Tada1, Taok1, Tatdn1, Tax1bp3, Tbcd, Tcf20, Tex264, Thap4, Thbs2, Tm9sf3, Tmed3, Tmem19, Tmem198b, Tmem205, Tmem80, Tmt1a, Tmt1a2, Tnfrsf10b, Tomm7, Tpbg, Triqk, Trps1, Tshz3, Tspan31, Tspyl1, Ttc33, Ttll1, Tug1, Txndc17, Ubtd1, Use1, Usp47, Vps25, Wdfy1, Wdr6, Yipf3, Ywhaz, Zcchc7, Zfp658, Zfp719, Zfp799, Zfr, Znhit2 (PMID 26680231)

Interactions in context:
- Antigens, Polyomavirus Transforming promotes the reaction [Asbestos, Crocidolite results in increased activity of CASP3 protein] (PMID 24130165)
- Antigens, Polyomavirus Transforming promotes the reaction [Asbestos, Crocidolite results in increased phosphorylation of MAPK1 protein] (PMID 24130165)
- Antigens, Polyomavirus Transforming promotes the reaction [Asbestos, Crocidolite results in increased phosphorylation of MAPK3 protein] (PMID 24130165)

Effects on cell and tissue processes:
- [[Antigens, Polyomavirus Transforming co-treated with Asbestos, Crocidolite] results in decreased response to antineoplastic agent] inhibits the reaction [Cisplatin results in increased positive regulation of apoptotic process], in Peritoneum, Epithelial Cells, Cells, Cultured (PMID 24130165)
- [[Antigens, Polyomavirus Transforming co-treated with Asbestos, Crocidolite] results in decreased response to antineoplastic agent] inhibits the reaction [Gemcitabine results in increased positive regulation of apoptotic process], in Peritoneum, Epithelial Cells, Cells, Cultured (PMID 24130165)
- Antigens, Polyomavirus Transforming inhibits the reaction [Asbestos, Crocidolite promotes the reaction [Cisplatin results in increased positive regulation of apoptotic process]], in Peritoneum, Epithelial Cells, Cells, Cultured (PMID 24130165)
- Antigens, Polyomavirus Transforming inhibits the reaction [Asbestos, Crocidolite promotes the reaction [Gemcitabine results in increased positive regulation of apoptotic process]], in Peritoneum, Epithelial Cells, Cells, Cultured (PMID 24130165)
- Antigens, Polyomavirus Transforming inhibits the reaction [Asbestos, Crocidolite promotes the reaction [Hydrogen Peroxide results in increased positive regulation of apoptotic process]], in Peritoneum, Epithelial Cells, Cells, Cultured (PMID 24130165)
- Antigens, Polyomavirus Transforming promotes the reaction [Asbestos, Crocidolite results in increased positive regulation of apoptotic process], in Peritoneum, Epithelial Cells, Cells, Cultured (PMID 24130165)
- Antigens, Polyomavirus Transforming results in increased positive regulation of cell population proliferation, in Peritoneum, Epithelial Cells, Cells, Cultured (PMID 24130165)
- Antigens, Polyomavirus Transforming results in increased positive regulation of DNA biosynthetic process, in Peritoneum, Epithelial Cells, Cells, Cultured (PMID 24130165)
- Asbestos, Crocidolite promotes the reaction [Antigens, Polyomavirus Transforming results in increased positive regulation of DNA biosynthetic process], in Peritoneum, Epithelial Cells, Cells, Cultured (PMID 24130165)
- [Antigens, Polyomavirus Transforming co-treated with Asbestos, Crocidolite] results in decreased positive regulation of hydrogen peroxide-mediated programmed cell death, in Peritoneum, Epithelial Cells, Cells, Cultured (PMID 24130165)
- [Antigens, Polyomavirus Transforming co-treated with Asbestos, Crocidolite] results in decreased response to antineoplastic agent, in Peritoneum, Epithelial Cells, Cells, Cultured (PMID 24130165)
- [[Antigens, Polyomavirus Transforming co-treated with Asbestos, Crocidolite] results in decreased response to antineoplastic agent] which results in decreased susceptibility to Cisplatin, in Peritoneum, Epithelial Cells, Cells, Cultured (PMID 24130165)
- [[Antigens, Polyomavirus Transforming co-treated with Asbestos, Crocidolite] results in decreased response to antineoplastic agent] which results in decreased susceptibility to Gemcitabine, in Peritoneum, Epithelial Cells, Cells, Cultured (PMID 24130165)
- Antigens, Polyomavirus Transforming results in decreased stress-induced premature senescence, in Peritoneum, Epithelial Cells, Cells, Cultured (PMID 24130165)
